Pathway figure: Dual role of sirtuins in cancer: biological functions and implications
Paper: The dual role of sirtuins in cancer: biological functions and implications. Lu Yu, et al. Front Oncol. 2024;14:1384928. PMC11211395, F2
Candidate Homo sapiens genes, from OCR of the figure and alias matching: MYC, SIRT6, RPS15A, TFRC, PDK1, SOD2, SIRT3, SIRT4

Caption: The metabolic modulation by SIRTs in cancer cells. SIRT3, SIRT4, and SIRT6 significantly impact cancer cell metabolism by downregulating key pathways crucial for tumor growth. These sirtuins suppress HIF-1α and IRP1 target genes, affecting glycolytic processes by inhibiting genes such as PDK1, PFK, and Pfkm, alongside Glut1, which is vital for glucose transport. They also regulate iron metabolism by modulating the expression of DMT1 and other bivalent metal transporters, as well as ferritin and the transferrin receptor. The influence extends to MYC target genes, including ribosomal proteins Rpl3, Rpl6, Rpl23, and Rps15a, thereby reducing the metabolic rate encompassing aerobic glycolysis, the tricarboxylic acid (TCA) cycle, and glutamine decomposition. Additionally, the activation of the mTORC1 pathway leads to CREB2 degradation, which results in decreased SIRT4 expression, illustrating a comprehensive mechanism by which these sirtuins suppress metabolic pathways to hinder cancer progression.
